Cerebellar ataxia cayman type
KEGG disease H01038
Also called: Cayman ataxia
Category: Nervous system disease

Cerebellar ataxia cayman type (ATCAY) is an autosomal recessive disorder characterized by hypotonia, mental retardation, and cerebellar dysfunction with marked cerebellar hypoplasia. It has been reported that mutation of the ATCAY gene encoding Caytaxin causes ATCAY by interfering with normal splicing.

Genes:
  ATCAY (ATCAY kinesin light chain interacting caytaxin)

Classification:
  Human diseases in ICD-11 classification > 08 Diseases of the nervous system > Movement disorders > 8A03  Ataxic disorders

Cross-references:
  ICD-11: 8A03.1Y
  MeSH: C563363
  OMIM: 601238

References:
  Hayakawa Y et al. Expression and localization of Cayman ataxia-related protein, Caytaxin, is regulated in a developmental- and spatial-dependent manner. Brain Res 1129:100-9 (2007) doi:10.1016/j.brainres.2006.10.068
